Organism: Homo sapiens

Regulation collected from pathway and interaction resources:
1. AR (Androgen receptor) regulates transcription of [this gene product] [HTRIdb; PMID 20610535]
2. FOXP3 (Forkhead box protein P3) regulates transcription of [this gene product] [HTRIdb; PMID 20554955]

Intercellular roles and location: plasma membrane, receptor

Target: TRBV18
Identifier: A0A087X0M5
Protein name: T cell receptor beta variable 18